Dst (MGI:MGI:104627)
Organism: Mus musculus
Type: Gene Ontology causal activity model

Annotated activities:
- Dst has microtubule binding; occurs in dorsal root ganglion; occurs in sensory neuron [PMID 10428034]
- Dst acts causally upstream of or within cytoplasmic microtubule organization (occurs in sensory neuron; occurs in dorsal root ganglion) [PMID 10428034]
- Dst acts causally upstream of or within regulation of microtubule polymerization or depolymerization [PMID 10428034]
- Dst acts causally upstream of or within axonogenesis (occurs in medulla oblongata) [PMID 1634998]
- Dst acts causally upstream of or within axonogenesis (occurs in spinal cord) [PMID 1634998]
- Dst acts causally upstream of or within retrograde axonal transport (occurs in neuron) [PMID 14581450]
- Dst has protein binding; input Eef1a1 [PMID 21689717]
Other statements:
- Dst (located in actin cytoskeleton) [PMID 10428034]
- Dst (located in cytoplasmic vesicle) [PMID 14581450]
- Dst (located in hemidesmosome) [PMID 8707838]
- Dst (located in microtubule cytoskeleton (part of sensory neuron; part of dorsal root ganglion)) [PMID 10428034]
- Dst (located in neurofilament cytoskeleton (part of dorsal root ganglion; part of sensory neuron)) [PMID 10428034]
- Dst (located in postsynaptic density) [PMID 17114649]